DUMP biosynthesis in Yersinia pseudotuberculosis serotype I (strain IP32953)

Class: Pyrimidine metabolism

Sub-pathway: dUMP from dCTP (dUTP route)
Step 1 of 2: dCTP deaminase, gene dcd (YPTB1537), UniProt Q66C69, EC 3.5.4.13
  dCTP + H2O + H(+) = dUTP + NH4(+) [RHEA:22680]
  Function: Catalyzes the deamination of dCTP to dUTP.
  Evidence for the pathway: by sequence model
Step 2 of 2: Deoxyuridine 5'-triphosphate nucleotidohydrolase, gene dut (YPTB0044), UniProt Q66GD8, EC 3.6.1.23
  dUTP + H2O = dUMP + diphosphate + H(+) [RHEA:10248]
  Cofactors: Mg(2+)
  Evidence for the pathway: by sequence model
